ADE1 (SGD:S000000070)
Organism: Saccharomyces cerevisiae S288C
Type: Gene Ontology causal activity model

Annotated activities:
- ADE1 acts in 'de novo' IMP biosynthetic process [mutant phenotype: PMID 5767025]
- ADE1 acts in purine nucleotide biosynthetic process [direct assay: PMID 1756975]
- ADE1 has phosphoribosylaminoimidazolesuccinocarboxamide synthase activity [direct assay: PMID 1756975]
Other statements:
- ADE1 (located in cytoplasm) [high throughput direct assay: PMID 14562095]
- ADE1 (located in nucleus) [high throughput direct assay: PMID 14562095]